SIAH2 (Homo sapiens): relations recorded in PhosphoSitePlus

SIAH2 has its phosphorylation controlled by CDC42BPB [PMID 22115753, 23186163, 33536006]; CHEK2 [PMID 19043406, 22878263, 23000554, 23044042, 23312004, 26751770]; DYRK2 [PMID 19043406, 22878263, 23000554, 23044042, 23312004, 26751770]; HIPK2 [PMID 19043406, 22878263, 23000554, 23044042, 23312004, 26751770].